CTP biosynthesis via de novo pathway in Glaesserella parasuis serovar 5 (strain SH0165) (Haemophilus parasuis)

Class: Pyrimidine metabolism

Sub-pathway: CTP from UDP
Step 2 of 2: CTP synthase, gene pyrG (HAPS_1042), UniProt B8F5Q9, EC 6.3.4.2
  UTP + L-glutamine + ATP + H2O = CTP + L-glutamate + ADP + phosphate + 2 H(+) [RHEA:26426]
  L-glutamine + H2O = L-glutamate + NH4(+) [RHEA:15889]
  UTP + NH4(+) + ATP = CTP + ADP + phosphate + 2 H(+) [RHEA:16597]
  Regulation: Allosterically activated by GTP, when glutamine is the substrate; GTP has no effect on the reaction when ammonia is the substrate. The allosteric effector GTP functions by stabilizing the protein conformation that binds the tetrahedral intermediate(s) formed during glutamine hydrolysis. Inhibited by the product CTP, via allosteric rather than competitive inhibition.
  Evidence for the pathway: by sequence model
